Escherichia_coli_MG1655_HMOs (BioModels MODEL2405300001): Chloroalkane and chloroalkene degradation
Organism: Escherichia coli
1 reaction and 1 gene.
The model assigns no subsystems; reactions are grouped by the KEGG pathway of their KEGG reaction, so a group may be only a fragment of its pathway.

1. Aldehyde dehydrogenase  formaldehyde  NAD, EC 1.2.1.46
   Formaldehyde + H2O + NAD+ -> Formate + 2 H+ + NADH  (cytosol)
   Genes: NP_415141.1